Relations of Homo sapiens ST6GAL2 in Comparative Toxicogenomics Database, through Pathway Commons
Pathway Commons computed the links between genes from records about chemicals. Many just mean that two genes share a chemical or a treatment in the cited papers.

ST6GAL2 has its expression controlled by NOG [PMID 27188386].
ST6GAL2 is affected by 4,4'-sulfonyldiphenol [PMID 31601247]; N(alpha)-methyl-L-tryptophan [PMID 31054353]; acrylamide [PMID 32763439]; aflatoxin B1 [PMID 27153756]; benzo[a]pyrene [PMID 22316170, 27901495]; bis(2-ethylhexyl) phthalate [PMID 31163220]; bisphenol A [PMID 31601247]; butanal [PMID 26079696]; dorsomorphin [PMID 27188386]; doxorubicin [PMID 29803840]; entinostat [PMID 26272509, 27188386]; fonofos [PMID 22847954]; fulvestrant [PMID 31601247]; malathion [PMID 37047231]; mercury dibromide [PMID 26272509, 27188386]; methylmercury chloride [PMID 28001369]; nickel atom [PMID 24768652, 25583101]; p-chloromercuribenzoic acid [PMID 26272509]; parathion [PMID 22847954]; permethrin [PMID 37047231]; progesterone [PMID 21795739]; silicon dioxide [PMID 25895662]; terbufos [PMID 22847954]; trichostatin A [PMID 24935251]; valproic acid [PMID 23179753, 24896083, 24935251, 28001369, 29427782].